MNXR192137: beta-galactoside alpha-(2,6)-sialyltransferase

Reaction: CMP (MNXM1103302) + N-acetyl-alpha-neuraminyl-(2->6)-beta-D-galactosyl-(1->4)-beta-D-glucosyl-(1<->1)-ceramide (MNXM735285) = CMP-N-acetyl-beta-neuraminate (MNXM1103953) + a lactosylceramide (MNXM1108013)
Not balanced or not checked.
EC numbers: 2.4.3.1 (beta-galactoside alpha-(2,6)-sialyltransferase)

The same reaction in each source database:
- MetaCyc 2.4.99.11-RXN: CMP-N-acetyl-beta-neuraminate + a lactosylceramide => an N-acetyl-alpha-neuraminyl-(2->6)-beta-galactosyl-(1->4)-beta-D-glucosyl-(11)-ceramide + CMP + H+
